Relations of Homo sapiens CBR3 in HumanCyc, through Pathway Commons
The pairs below are inferred automatically from reactions and complexes. Any citations are for those, not for the pair itself.

CBR3 controls consumption of secondary alcohol.
CBR3 controls production of ketone.